Operon: yceJI
Species: Escherichia coli K-12 MG1655
Database: RegulonDB 14.5
Location: 1117901-1119046, reverse strand
Promoter sequences: the transcription start is the capital letter

Genes in order:
1. yceJ (b1057): putative cytochrome b561 YceJ
2. yceI (b1056): protein YceI

Transcription units:
- yceJ, yceI, from promoter yceJp (sigma70), start -25 from yceJ, sequence atcattcaatttgttatttttgtgttgcaattcattctccgacacgccattttctttctcTcgcaaattcgttttggatgc. Weak evidence, PMID 16818608.
- yceI. Weak evidence.
- yceJ, yceI, from promoter yceJp2 (sigma32), start -25 from yceJ, sequence atcattcaatttgttatttttgtgttgcaattcattctccgacacgccattttctttctcTcgcaaattcgttttggatgc. Weak evidence, PMID 16818608.
